A biochemical reaction

Equation
Retinal + NAD+ + H2O <=> Retinoate + NADH + H+

Compounds
* H2O (C00001, H2O)
* NAD+ (C00003, C21H28N7O14P2)
* NADH (C00004, C21H29N7O14P2)
* H+ (C00080, H)
* Retinal (C00376, C20H28O)
* Retinoate (C00777, C20H28O2)

Substrate-product pairs
* NAD+ / NADH (RC00001)
* Retinal / Retinoate (RC00218)

Pathways
* Retinol metabolism (map00830)
* Metabolic pathways (map01100)

This reaction is retinal:NAD+ oxidoreductase.
KEGG reaction R02123

Enzymes
* retinal dehydrogenase (EC 1.2.1.36)

Orthologs
* retinal dehydrogenase (ALDH1A, K07249): human ALDH1A1, ALDH1A3, ALDH1A2

Cross-references
* RHEA: 42083
